Neomycin
organism not stated, Comparative Toxicogenomics Database, MeSH D009355

Interactions in context:
- Neomycin binds to and results in increased activity of CASR protein (PMID 7806584)
- TGFA protein inhibits the reaction [Neomycin results in decreased abundance of Calcium] (PMID 9263032)
